A biochemical reaction

Equation:
4 Catechol + 3 Oxygen <=> 6 H2O + 2 Dibenzo[1,4]dioxin-2,3-dione

Compounds:
* H2O (C00001, H2O)
* Oxygen (C00007, O2)
* Catechol (C00090, C6H6O2)
* Dibenzo[1,4]dioxin-2,3-dione (C03861, C12H6O4)

Substrate-product pairs:
* Catechol / Dibenzo[1,4]dioxin-2,3-dione (RC00993)
* Catechol / Dibenzo[1,4]dioxin-2,3-dione (RC02318)

This reaction is catechol:oxygen oxidoreductase (dimerizing).
KEGG reaction R00080

Enzymes:
* catechol oxidase (dimerizing) (EC 1.1.3.14)
* catechol oxidase (EC 1.10.3.1)

Comment:
* multi-step reaction
* intermediate (ec 1.10.3.1,, see R00058)

Cross-references:
* RHEA: 12812
